Cyclic ADP-Ribose
organism not stated, Comparative Toxicogenomics Database, MeSH D036563

Interactions in context:
- CD38 protein results in increased chemical synthesis of Cyclic ADP-Ribose (PMID 22556157)
- [PARG protein results in increased degradation of Poly Adenosine Diphosphate Ribose] which results in increased abundance of Cyclic ADP-Ribose (PMID 28525621)
